MNXR108136: 3-hydroxy-2-methylpyridine-5-carboxylate,NADPH:oxygen oxidoreductase (ring-opening)

Reaction: 2-(acetamidomethylene)succinate (MNXM1520) + NADP(+) (MNXM5) = 3-hydroxy-2-methylpyridine-5-carboxylate (MNXM1533) + O2 (MNXM735438) + NADPH (MNXM738702)
Mass and charge balanced.
Compounds:
- 2-(acetamidomethylene)succinate (MNXM1520; chebi:57698), C7H7NO5, charge -2, SMILES CC(=O)N/C=C(/CC(=O)[O-])C(=O)[O-]
- NADP(+) (MNXM5; chebi:58349), C21H25N7O17P3, charge -3, SMILES NC(=O)C1=CC=C[N+]([C@@H]2O[C@H](COP(=O)([O-])OP(=O)([O-])OC[C@H]3O[C@@H](N4C=NC5=C4N=CN=C5N)[C@H](OP(=O)([O-])[O-])[C@@H]3O)[C@@H](O)[C@H]2O)=C1
- 3-hydroxy-2-methylpyridine-5-carboxylate (MNXM1533; chebi:57528), C7H6NO3, charge -1, SMILES CC1=C(O)C=C(C(=O)[O-])C=N1
- O2 (MNXM735438; chebi:15379), O2, charge 0, SMILES O=O
- NADPH (MNXM738702; chebi:57783), C21H26N7O17P3, charge -4, SMILES NC(=O)C1=CN([C@@H]2O[C@H](COP(=O)([O-])OP(=O)([O-])OC[C@H]3O[C@@H](N4C=NC5=C4N=CN=C5N)[C@H](OP(=O)([O-])[O-])[C@@H]3O)[C@@H](O)[C@H]2O)C=CC1
EC numbers: 1.14.12.4 (Transferred entry: 1.14.13.242); 1.14.13.242 (3-hydroxy-2-methylpyridine-5-carboxylate monooxygenase)

The same reaction in each source database:
- KEGG R03386 (3-hydroxy-2-methylpyridine-5-carboxylate,NADPH:oxygen oxidoreductase (ring-opening)): 3-Hydroxy-2-methylpyridine-5-carboxylate + Oxygen + NADPH + H+ <=> 2-(Acetamidomethylene)succinate + NADP+
- Rhea 10864: 3-hydroxy-2-methylpyridine-5-carboxylate + NADPH + O2 = 2-(acetamidomethylene)succinate + NADP(+)
- ModelSEED rxn02428 (3-hydroxy-2-methylpyridine-5-carboxylate,NADPH:oxygen oxidoreductase (decyclizing); (decyclizing); 2-methyl-3-hydroxypyridine 5-carboxylic acid dioxygenase; 3-hydroxy-2-methylpyridine-5-carboxylate,NAD(P)H:oxygen oxidoreductase (decyclizing); 3-hydroxy-2-methylpyridine-5-carboxylate,NADPH:oxygen oxidoreductase; 3-hydroxy-2-methylpyridinecarboxylate dioxygenase; 3-hydroxy-3-methylpyridinecarboxylate dioxygenase [incorrect]; R03386; methylhydroxypyridine carboxylate dioxygenase; methylhydroxypyridinecarboxylate oxidase): NADPH + O2 + 3-Hydroxy-2-methylpyridine-5-carboxylate = NADP + 2-(Acetamidomethylene)succinate
